Organism: Homo sapiens
Source: HGNC, mainclass

Members (5):
- PTEN, TNS1, TNS2, TPTE, TPTE2

Category: PTEN protein phosphatases